Organism: Mus musculus
Source: Phospho.ELM

Substrates and sites (6):
- Bad (BCL2-associated agonist of cell death): S128 EEDEGMEEELSPFRGRSRSAP; T201 WDRNLGKGGSTPSQ; PMID 12189144, 14967141
- Bcl2 (B cell leukemia/lymphoma 2): S70 AVHREMAARTSPLRPLVATAG; PMID 11323415
- Bcl2l11 (BCL2 like 11): S55 DGEGDRCPHGSPQGPLAPPAS; S65 SPQGPLAPPASPGPFATRSPL; S73 PASPGPFATRSPLFIFVRRSS; PMID 12818176
- Elk3 (ETS transcription factor ELK3): S359 LPSIHFWSSLSPVAPLSPARL; S365 WSSLSPVAPLSPARLQGPNTL; PMID 11042694
- ENSMUSP00000043430: T148 TCIVRTDSVRTPESEGNPLLE; PMID 11602244
- Itch (itchy, E3 ubiquitin protein ligase): S199 GENKRANGNNSPSLSNGGFKP; T222 PPRPSRPPPPTPRRPASVNGS; S232 TPRRPASVNGSPSTNSDSDGS; PMID 16446428

Kinase or kinase group: MAPK8 (mitogen-activated protein kinase 8)
